Relations of Homo sapiens MIR4717 in Comparative Toxicogenomics Database, through Pathway Commons

MIR4717 is affected by sodium arsenite [PMID 34032870]; taurocholic acid [PMID 28851649].